Reaction catalysed:
- tRNA(Asp) + L-aspartate + ATP = L-aspartyl-tRNA(Asp) + AMP + diphosphate
Rhea reactions: tRNA(Asp) + L-aspartate + ATP = L-aspartyl-tRNA(Asp) + AMP + diphosphate (RHEA:19649)
Cofactors recorded on its proteins: Mg(2+) (8)

Swiss-Prot proteins (313 in 303 organisms):
- Actinobacillus pleuropneumoniae serotype 3 (strain JL03): aspS (B0BQ90)
- Actinobacillus pleuropneumoniae serotype 5b (strain L20): aspS (A3N1F3)
- Actinobacillus pleuropneumoniae serotype 7 (strain AP76): aspS (B3GY37)
- Actinobacillus succinogenes (strain ATCC 55618 / DSM 22257 / CCUG 43843 / 130Z): aspS (A6VQA9)
- Aeromonas salmonicida (strain A449): aspS (A4SPN5)
- Agathobacter rectalis (strain ATCC 33656 / DSM 3377 / JCM 17463 / KCTC 5835 / VPI 0990) (Eubacterium rectale): aspS (C4ZI12)
- Aliivibrio fischeri (strain ATCC 700601 / ES114) (Vibrio fischeri): aspS (Q5E6A2)
- Aliivibrio fischeri (strain MJ11) (Vibrio fischeri): aspS (B5FCP9)
- Aliivibrio salmonicida (strain LFI1238) (Vibrio salmonicida (strain LFI1238)): aspS (B6EGJ1)
- Amoebophilus asiaticus (strain 5a2): aspS (B3EUH5)
- Arabidopsis thaliana (Mouse-ear cress): At4g26870 (Q8H104), IBI1 (Q9M084), At4g33760 (F4JJT9)
- Aspergillus fumigatus (strain ATCC MYA-4609 / CBS 101355 / FGSC A1100 / Af293) (Neosartorya fumigata): erdS (Q4WKG3)
- Aspergillus oryzae (strain ATCC 42149 / RIB 40) (Yellow koji mold): erdS (Q2URG4)
- Aster yellows witches'-broom phytoplasma (strain AYWB): aspS (Q2NIN3)
- Azobacteroides pseudotrichonymphae genomovar. CFP2: aspS (B6YS49)
- Bacillus licheniformis (strain ATCC 14580 / DSM 13 / JCM 2505 / CCUG 7422 / NBRC 12200 / NCIMB 9375 / NCTC 10341 / NRRL NRS-1264 / Gibson 46): aspS (Q65GR4)
- Bacteroides fragilis (strain ATCC 25285 / DSM 2151 / CCUG 4856 / JCM 11019 / LMG 10263 / NCTC 9343 / Onslow / VPI 2553 / EN-2): aspS (Q5LCK2)
- Bacteroides fragilis (strain YCH46): aspS (Q64TQ1)
- Bacteroides thetaiotaomicron (strain ATCC 29148 / DSM 2079 / JCM 5827 / CCUG 10774 / NCTC 10582 / VPI-5482 / E50): aspS (Q8A9E3)
- Baumannia cicadellinicola subsp. Homalodisca coagulata: aspS (Q1LTF0)
- Blochmanniella floridana: aspS (Q7VQX8)
- Blochmanniella pennsylvanica (strain BPEN): aspS (Q492L1)
- Bos taurus (Bovine): DARS1 (Q3SYZ4), DARS2 (A6QPU5)
- Buchnera aphidicola subsp. Acyrthosiphon pisum (strain 5A): aspS (B8D9A6)
- Buchnera aphidicola subsp. Acyrthosiphon pisum (strain APS) (Acyrthosiphon pisum symbiotic bacterium): aspS (P57401)
- Buchnera aphidicola subsp. Acyrthosiphon pisum (strain Tuc7): aspS (B8D7K8)
- Buchnera aphidicola subsp. Baizongia pistaciae (strain Bp): aspS (P59422)
- Buchnera aphidicola subsp. Schizaphis graminum (strain Sg): aspS (P81432)
- Caenorhabditis elegans: dars-1 (Q03577)
- Citrobacter koseri (strain ATCC BAA-895 / CDC 4225-83 / SGSC4696): aspS (A8AFH5)
- Clostridium acetobutylicum (strain ATCC 824 / DSM 792 / JCM 1419 / IAM 19013 / LMG 5710 / NBRC 13948 / NRRL B-527 / VKM B-1787 / 2291 / W): aspS (Q97GU6)
- Clostridium beijerinckii (strain ATCC 51743 / NCIMB 8052) (Clostridium acetobutylicum): aspS (A6LTP1)
- Clostridium botulinum (strain 657 / Type Ba4): aspS (C3KTB6)
- Clostridium botulinum (strain ATCC 19397 / Type A): aspS (A7FY03)
- Clostridium botulinum (strain Alaska E43 / Type E3): aspS (B2V351)
- Clostridium botulinum (strain Eklund 17B / Type B): aspS (B2TN05)
- Clostridium botulinum (strain Hall / ATCC 3502 / NCTC 13319 / Type A): aspS (A5I6D5)
- Clostridium botulinum (strain Kyoto / Type A2): aspS (C1FKE5)
- Clostridium botulinum (strain Langeland / NCTC 10281 / Type F): aspS (A7GHS2)
- Clostridium botulinum (strain Loch Maree / Type A3): aspS (B1L096)
- Clostridium botulinum (strain Okra / Type B1): aspS (B1IMD7)
- Clostridium kluyveri (strain ATCC 8527 / DSM 555 / NBRC 12016 / NCIMB 10680 / K1): aspS (A5N1Y8)
- Clostridium kluyveri (strain NBRC 12016): aspS (B9E5P2)
- Clostridium novyi (strain NT): aspS (A0PZX0)
- Clostridium perfringens (strain 13 / Type A): aspS (Q8XJ28)
- Clostridium perfringens (strain ATCC 13124 / DSM 756 / JCM 1290 / NCIMB 6125 / NCTC 8237 / Type A): aspS (Q0TP28)
- Clostridium perfringens (strain SM101 / Type A): aspS (Q0SRP8)
- Clostridium tetani (strain Massachusetts / E88): aspS (Q892B2)
- Cronobacter sakazakii (strain ATCC BAA-894) (Enterobacter sakazakii): aspS (A7MEB6)
- Cytophaga hutchinsonii (strain ATCC 33406 / DSM 1761 / CIP 103989 / NBRC 15051 / NCIMB 9469 / D465): aspS (Q11YW2)
- Deinococcus deserti (strain DSM 17065 / CIP 109153 / LMG 22923 / VCD115): aspS (C1CV34)
- Deinococcus geothermalis (strain DSM 11300 / CIP 105573 / AG-3a): aspS (Q1IZB4)
- Deinococcus radiodurans (strain ATCC 13939 / DSM 20539 / JCM 16871 / CCUG 27074 / LMG 4051 / NBRC 15346 / NCIMB 9279 / VKM B-1422 / R1): aspS1 (Q9RUN7)
- Dictyostelium discoideum (Social amoeba): aspS1 (Q75JQ1), aspS2 (Q559M9), maspS (Q55C99)
- Edwardsiella ictaluri (strain 93-146): aspS (C5B9S7)
- Encephalitozoon cuniculi (strain GB-M1) (Microsporidian parasite): ECU06_0790 (Q8SRQ8)
- Enterobacter sp. (strain 638): aspS (A4WBM3)
- Enterococcus faecalis (strain ATCC 700802 / V583): aspS (Q833I2)
- Enterocytozoon bieneusi (strain H348) (Microsporidian parasite): EBI_21705 (B7XHQ4)
- Erwinia tasmaniensis (strain DSM 17950 / CFBP 7177 / CIP 109463 / NCPPB 4357 / Et1/99): aspS (B2VJ90)
- Escherichia coli (strain 55989 / EAEC): aspS (B7L7R9)
- Escherichia coli (strain ATCC 8739 / DSM 1576 / NBRC 3972 / NCIMB 8545 / WDCM 00012 / Crooks): aspS (B1J0M2)
- Escherichia coli (strain K12 / DH10B): aspS (B1XHD4)
- Escherichia coli (strain K12 / MC4100 / BW2952): aspS (C4ZQF0)
- Escherichia coli (strain K12): aspS (P21889)
- Escherichia coli (strain SE11): aspS (B6IBU5)
- Escherichia coli (strain SMS-3-5 / SECEC): aspS (B1LD05)
- Escherichia coli (strain UTI89 / UPEC): aspS (Q1RAR8)
- Escherichia coli O127:H6 (strain E2348/69 / EPEC): aspS (B7USP3)
- Escherichia coli O139:H28 (strain E24377A / ETEC): aspS (A7ZMZ0)
- Escherichia coli O157:H7: aspS (Q8XCI7)
- Escherichia coli O157:H7 (strain EC4115 / EHEC): aspS (B5YR11)
- Escherichia coli O17:K52:H18 (strain UMN026 / ExPEC): aspS (B7NBL7)
- Escherichia coli O1:K1 / APEC: aspS (A1AC27)
- Escherichia coli O45:K1 (strain S88 / ExPEC): aspS (B7MBS5)
- Escherichia coli O6:H1 (strain CFT073 / ATCC 700928 / UPEC): aspS (Q8FGQ9)
- Escherichia coli O6:K15:H31 (strain 536 / UPEC): aspS (Q0TGW6)
- Escherichia coli O7:K1 (strain IAI39 / ExPEC): aspS (B7NS52)
- Escherichia coli O8 (strain IAI1): aspS (B7M2F7)
- Escherichia coli O81 (strain ED1a): aspS (B7MVZ7)
- Escherichia coli O9:H4 (strain HS): aspS (A8A166)
- Escherichia fergusonii (strain ATCC 35469 / DSM 13698 / CCUG 18766 / IAM 14443 / JCM 21226 / LMG 7866 / NBRC 102419 / NCTC 12128 / CDC 0568-73): aspS (B7LPH8)
- Exiguobacterium artemiae (strain DSM 17290 / CCUG 55495 / CIP 109462 / JCM 13490 / 255-15) (Exiguobacterium sibiricum): aspS (B1YJF7)
- Exiguobacterium sp. (strain ATCC BAA-1283 / AT1b): aspS (C4L535)
- Fervidobacterium nodosum (strain ATCC 35602 / DSM 5306 / Rt17-B1): aspS (A7HME4)
- Flavobacterium johnsoniae (strain ATCC 17061 / DSM 2064 / JCM 8514 / BCRC 14874 / CCUG 350202 / NBRC 14942 / NCIMB 11054 / UW101) (Cytophaga johnsonae): aspS (A5FKJ2)
- Flavobacterium psychrophilum (strain ATCC 49511 / DSM 21280 / CIP 103535 / JIP02/86): aspS (A6GWB6)
- Fusobacterium nucleatum subsp. nucleatum (strain ATCC 25586 / DSM 15643 / BCRC 10681 / CIP 101130 / JCM 8532 / KCTC 2640 / LMG 13131 / VPI 4355): aspS (Q8RGJ4)
- Geobacillus kaustophilus (strain HTA426): aspS (Q5KWS9)
- Glaesserella parasuis serovar 5 (strain SH0165) (Haemophilus parasuis): aspS (B8F789)
- Haemophilus ducreyi (strain 35000HP / ATCC 700724): aspS (Q7VNF0)
- Haemophilus influenzae (strain 86-028NP): aspS (Q4QNM1)
- Haemophilus influenzae (strain ATCC 51907 / DSM 11121 / KW20 / Rd): aspS (P43817)
- Haemophilus influenzae (strain PittEE): aspS (A5UAG7)
- Haemophilus influenzae (strain PittGG): aspS (A5UGD3)
- Halalkalibacterium halodurans (strain ATCC BAA-125 / DSM 18197 / FERM 7344 / JCM 9153 / C-125) (Bacillus halodurans): aspS (Q9KDG1)
- Hamiltonella defensa subsp. Acyrthosiphon pisum (strain 5AT): aspS (C4K4U5)
- Histophilus somni (strain 129Pt) (Haemophilus somnus): aspS (Q0I3S3)
- Histophilus somni (strain 2336) (Haemophilus somnus): aspS (B0USU0)
- Homo sapiens (Human): DARS1 (P14868), DARS2 (Q6PI48)
- Idiomarina loihiensis (strain ATCC BAA-735 / DSM 15497 / L2-TR): aspS (Q5QYV2)
- Klebsiella pneumoniae subsp. pneumoniae (strain ATCC 700721 / MGH 78578): aspS (A6TB35)
- Klebsiella variicola (strain 342) (Klebsiella pneumoniae): aspS (B5XQ00)
- Lacticaseibacillus casei (strain BL23) (Lactobacillus casei): aspS (B3WEM2)
- Lacticaseibacillus paracasei (strain ATCC 334 / BCRC 17002 / CCUG 31169 / CIP 107868 / KCTC 3260 / NRRL B-441) (Lactobacillus paracasei): aspS (Q038S1)
- Lactiplantibacillus plantarum (strain ATCC BAA-793 / NCIMB 8826 / WCFS1) (Lactobacillus plantarum): aspS (Q88VQ8)
- Lactobacillus acidophilus (strain ATCC 700396 / NCK56 / N2 / NCFM): aspS (Q5FKI4)
- Lactobacillus johnsonii (strain CNCM I-12250 / La1 / NCC 533): aspS (Q74IX4)
- Lactococcus lactis subsp. cremoris (strain MG1363): aspS (A2RN94)
- Lactococcus lactis subsp. cremoris (strain SK11): aspS (Q02WJ0)
- Lactococcus lactis subsp. lactis (strain IL1403) (Streptococcus lactis): aspS (Q9CE80)
- Latilactobacillus sakei subsp. sakei (strain 23K) (Lactobacillus sakei subsp. sakei): aspS (Q38XB6)
- Leptospira biflexa serovar Patoc (strain Patoc 1 / ATCC 23582 / Paris): aspS (B0SSV7)
- Leptospira biflexa serovar Patoc (strain Patoc 1 / Ames): aspS (B0SB35)
- Leptospira interrogans serogroup Icterohaemorrhagiae serovar Lai (strain 56601): aspS (Q8F5K1)
- Leptospira interrogans serogroup Icterohaemorrhagiae serovar copenhageni (strain Fiocruz L1-130): aspS (Q72QK5)
- Leuconostoc citreum (strain KM20): aspS (B1MY98)
- Leuconostoc mesenteroides subsp. mesenteroides (strain ATCC 8293 / DSM 20343 / BCRC 11652 / CCM 1803 / JCM 6124 / NCDO 523 / NBRC 100496 / NCIMB 8023 / NCTC 12954 / NRRL B-1118 / 37Y): aspS (Q03WL7)
- Ligilactobacillus salivarius (strain UCC118) (Lactobacillus salivarius): aspS (Q1WTU9)
- Limosilactobacillus fermentum (strain NBRC 3956 / LMG 18251) (Lactobacillus fermentum): aspS (B2GBY7)
- Limosilactobacillus reuteri (strain DSM 20016) (Lactobacillus reuteri): aspS (A5VJG4)
- Limosilactobacillus reuteri subsp. reuteri (strain JCM 1112) (Lactobacillus reuteri): aspS (B2G6X9)
- Listeria innocua serovar 6a (strain ATCC BAA-680 / CLIP 11262): aspS (Q92BJ4)
- Listeria monocytogenes serotype 4a (strain HCC23): aspS (B8DHM9)
- Listeria monocytogenes serotype 4b (strain CLIP80459): aspS (C1KVG6)
- Listeria monocytogenes serotype 4b (strain F2365): aspS (Q71ZF1)
- Listeria monocytogenes serovar 1/2a (strain ATCC BAA-679 / EGD-e): aspS (Q8Y709)
- Listeria welshimeri serovar 6b (strain ATCC 35897 / DSM 20650 / CCUG 15529 / CIP 8149 / NCTC 11857 / SLCC 5334 / V8): aspS (A0AIW8)
- Lysinibacillus sphaericus (strain C3-41): aspS (B1HV71)
- Macrococcoides caseolyticum (strain JCSC5402) (Macrococcus caseolyticus): aspS (B9E706)
- Malacoplasma penetrans (strain HF-2) (Mycoplasma penetrans): aspS (Q8EWB7)
- Mannheimia succiniciproducens (strain KCTC 0769BP / MBEL55E): aspS (Q65UP5)
- Mesoplasma florum (strain ATCC 33453 / NBRC 100688 / NCTC 11704 / L1) (Acholeplasma florum): aspS (Q6F1A0)
- Mus musculus (Mouse): Dars1 (Q922B2), Dars2 (Q8BIP0)
- Mycoplasma capricolum subsp. capricolum (strain California kid / ATCC 27343 / NCTC 10154): aspS (Q48979)
- Mycoplasma mycoides subsp. mycoides SC (strain CCUG 32753 / NCTC 10114 / PG1): aspS (Q6MTR3)
- Mycoplasmoides genitalium (strain ATCC 33530 / DSM 19775 / NCTC 10195 / G37) (Mycoplasma genitalium): aspS (P47282)
- Mycoplasmoides pneumoniae (strain ATCC 29342 / M129 / Subtype 1) (Mycoplasma pneumoniae): aspS (P75068)
- Neurospora crassa (strain ATCC 24698 / 74-OR23-1A / CBS 708.71 / DSM 1257 / FGSC 987): erdS (Q7S6E2)
- Oceanobacillus iheyensis (strain DSM 14371 / CIP 107618 / JCM 11309 / KCTC 3954 / HTE831): aspS (Q8EPS0)
- Onion yellows phytoplasma (strain OY-M): aspS (Q6YR88)
- Parabacteroides distasonis (strain ATCC 8503 / DSM 20701 / CIP 104284 / JCM 5825 / NCTC 11152): aspS (A6LBU6)
- Pasteurella multocida (strain Pm70): aspS (P57895)
- Pectobacterium atrosepticum (strain SCRI 1043 / ATCC BAA-672) (Erwinia carotovora subsp. atroseptica): aspS (Q6D497)
- Pectobacterium carotovorum subsp. carotovorum (strain PC1): aspS (C6DFE7)
- Pediococcus pentosaceus (strain ATCC 25745 / CCUG 21536 / LMG 10740 / 183-1w): aspS (Q03F52)
- Phocaeicola vulgatus (strain ATCC 8482 / DSM 1447 / JCM 5826 / CCUG 4940 / NBRC 14291 / NCTC 11154) (Bacteroides vulgatus): aspS (A6L585)
- Photobacterium profundum (strain SS9): aspS (Q6LT53)
- Photorhabdus laumondii subsp. laumondii (strain DSM 15139 / CIP 105565 / TT01) (Photorhabdus luminescens subsp. laumondii): aspS (Q7MB41)
- Picrophilus torridus (strain ATCC 700027 / DSM 9790 / JCM 10055 / NBRC 100828 / KAW 2/3): aspS (Q6KZQ3)
- Pongo abelii (Sumatran orangutan) (Pongo pygmaeus abelii): DARS1 (Q5R9I5)
- Porphyromonas gingivalis (strain ATCC 33277 / DSM 20709 / CIP 103683 / JCM 12257 / NCTC 11834 / 2561): aspS (B2RHE0)
- Porphyromonas gingivalis (strain ATCC BAA-308 / W83): aspS (Q7MXM0)
- Proteus mirabilis (strain HI4320): aspS (B4ETP3)
- Pseudoalteromonas translucida (strain TAC 125): aspS (Q3IIN7)
- Pseudothermotoga lettingae (strain ATCC BAA-301 / DSM 14385 / NBRC 107922 / TMO) (Thermotoga lettingae): aspS (A8F7R7)
- Pyrobaculum aerophilum (strain ATCC 51768 / DSM 7523 / JCM 9630 / CIP 104966 / NBRC 100827 / IM2): aspS (Q8ZYM8)
- Pyrococcus abyssi (strain GE5 / Orsay): aspS (Q9V036)
- Pyrococcus furiosus (strain ATCC 43587 / DSM 3638 / JCM 8422 / Vc1): aspS (Q8U2G6)
- Pyrococcus horikoshii (strain ATCC 700860 / DSM 12428 / JCM 9974 / NBRC 100139 / OT-3): aspS (O58776)
- Rattus norvegicus (Rat): Dars1 (P15178), Dars2 (Q3KRD0)
- Ruminiclostridium cellulolyticum (strain ATCC 35319 / DSM 5812 / JCM 6584 / H10) (Clostridium cellulolyticum): aspS (B8I3F1)
- Saccharomyces cerevisiae (strain ATCC 204508 / S288c) (Baker's yeast): DPS1 (P04802), MSD1 (P15179)
- Salmonella agona (strain SL483): aspS (B5F3I9)
- Salmonella arizonae (strain ATCC BAA-731 / CDC346-86 / RSK2980): aspS (A9MND2)
- Salmonella choleraesuis (strain SC-B67): aspS (Q57N96)
- Salmonella dublin (strain CT_02021853): aspS (B5FSN0)
- Salmonella enteritidis PT4 (strain P125109): aspS (B5R1V2)
- Salmonella gallinarum (strain 287/91 / NCTC 13346): aspS (B5R8D6)
- Salmonella heidelberg (strain SL476): aspS (B4T7Z9)
- Salmonella newport (strain SL254): aspS (B4SVF1)
- Salmonella paratyphi A (strain AKU_12601): aspS (B5BH54)
- Salmonella paratyphi A (strain ATCC 9150 / SARB42): aspS (Q5PMZ6)
- Salmonella paratyphi B (strain ATCC BAA-1250 / SPB7): aspS (A9MUB9)
- Salmonella paratyphi C (strain RKS4594): aspS (C0Q2E8)
- Salmonella schwarzengrund (strain CVM19633): aspS (B4TYS4)
- Salmonella typhi: aspS (Q8Z5W1)
- Salmonella typhimurium (strain LT2 / SGSC1412 / ATCC 700720): aspS (Q8ZNV2)
- Schizosaccharomyces pombe (strain 972 / ATCC 24843) (Fission yeast): dps1 (O74407), msd1 (O94242)
- Serratia proteamaculans (strain 568): aspS (A8GFJ2)
- Shewanella amazonensis (strain ATCC BAA-1098 / SB2B): aspS (A1S6P2)
- Shewanella baltica (strain OS155 / ATCC BAA-1091): aspS (A3D477)
- Shewanella baltica (strain OS185): aspS (A6WNQ6)
- Shewanella baltica (strain OS195): aspS (A9L3I1)
- Shewanella baltica (strain OS223): aspS (B8EA71)
- Shewanella denitrificans (strain OS217 / ATCC BAA-1090 / DSM 15013): aspS (Q12N06)
- Shewanella frigidimarina (strain NCIMB 400): aspS (Q081N5)
- Shewanella halifaxensis (strain HAW-EB4): aspS (B0TSA3)
- Shewanella loihica (strain ATCC BAA-1088 / PV-4): aspS (A3QEP7)
- Shewanella oneidensis (strain ATCC 700550 / JCM 31522 / CIP 106686 / LMG 19005 / NCIMB 14063 / MR-1): aspS (Q8EEE9)
- Shewanella pealeana (strain ATCC 700345 / ANG-SQ1): aspS (A8H549)
- Shewanella piezotolerans (strain WP3 / JCM 13877): aspS (B8CNX7)
- Shewanella putrefaciens (strain CN-32 / ATCC BAA-453): aspS (A4Y6S5)
- Shewanella sediminis (strain HAW-EB3): aspS (A8FUW6)
- Shewanella sp. (strain ANA-3): aspS (A0KWL5)
- Shewanella sp. (strain MR-4): aspS (Q0HIZ5)
- Shewanella sp. (strain MR-7): aspS (Q0HUY7)
- Shewanella sp. (strain W3-18-1): aspS (A1RJQ6)
- Shewanella woodyi (strain ATCC 51908 / MS32): aspS (B1KHG7)
- Shigella boydii serotype 18 (strain CDC 3083-94 / BS512): aspS (B2TXL2)
- Shigella boydii serotype 4 (strain Sb227): aspS (Q322D4)
- Shigella dysenteriae serotype 1 (strain Sd197): aspS (Q32H95)
- Shigella flexneri: aspS (Q7UAE6)
- Shigella flexneri serotype 5b (strain 8401): aspS (Q0T3U0)
- Shigella sonnei (strain Ss046): aspS (Q3Z2M4)
- Shouchella clausii (strain KSM-K16) (Alkalihalobacillus clausii): aspS (Q5WHP3)
- Sodalis glossinidius (strain morsitans): aspS (Q2NTJ3)
- Staphylococcus aureus (strain COL): aspS (Q5HFD3)
- Staphylococcus aureus (strain JH1): aspS (A6U298)
- Staphylococcus aureus (strain JH9): aspS (A5ITF4)
- Staphylococcus aureus (strain MRSA252): aspS (Q6GG73)
- Staphylococcus aureus (strain MSSA476): aspS (Q6G8T9)
- Staphylococcus aureus (strain MW2): aspS (P67016)
- Staphylococcus aureus (strain Mu3 / ATCC 700698): aspS (A7X344)
- Staphylococcus aureus (strain Mu50 / ATCC 700699): aspS (P67014)
- Staphylococcus aureus (strain N315): aspS (P67015)
- Staphylococcus aureus (strain NCTC 8325 / PS 47): aspS (Q2FXU5)
- Staphylococcus aureus (strain Newman): aspS (A6QHH2)
- Staphylococcus aureus (strain USA300 / TCH1516): aspS (A8Z2F7)
- Staphylococcus aureus (strain USA300): aspS (Q2FG97)
- Staphylococcus aureus (strain bovine RF122 / ET3-1): aspS (Q2YT75)
- Staphylococcus carnosus (strain TM300): aspS (B9DNF8)
- Staphylococcus epidermidis (strain ATCC 12228 / FDA PCI 1200): aspS (Q8CS99)
- Staphylococcus epidermidis (strain ATCC 35984 / DSM 28319 / BCRC 17069 / CCUG 31568 / BM 3577 / RP62A): aspS (Q5HNS2)
- Staphylococcus haemolyticus (strain JCSC1435): aspS (Q4L6X5)
- Staphylococcus saprophyticus subsp. saprophyticus (strain ATCC 15305 / DSM 20229 / NCIMB 8711 / NCTC 7292 / S-41): aspS (Q49Y68)
- Stenotrophomonas maltophilia (strain K279a): aspS (B2FRP1)
- Stenotrophomonas maltophilia (strain R551-3): aspS (B4ST40)
- Streptococcus agalactiae serotype III (strain NEM316): aspS (Q8E2Q7)
- Streptococcus agalactiae serotype Ia (strain ATCC 27591 / A909 / CDC SS700): aspS (Q3JYL7)
- Streptococcus agalactiae serotype V (strain ATCC BAA-611 / 2603 V/R): aspS (Q8DWV5)
- Streptococcus equi subsp. equi (strain 4047): aspS (C0MB16)
- Streptococcus equi subsp. zooepidemicus (strain H70): aspS (C0MGD3)
- Streptococcus equi subsp. zooepidemicus (strain MGCS10565): aspS (B4U0K5)
- Streptococcus mutans serotype c (strain ATCC 700610 / UA159): aspS2 (Q8DRV9)
- Streptococcus pneumoniae (strain 70585): aspS (C1CAU1)
- Streptococcus pneumoniae (strain ATCC 700669 / Spain 23F-1): aspS (B8ZPN7)
- Streptococcus pneumoniae (strain ATCC BAA-255 / R6): aspS (Q8CWN4)
- Streptococcus pneumoniae (strain CGSP14): aspS (B2IN32)
- Streptococcus pneumoniae (strain Hungary19A-6): aspS (B1I9S9)
- Streptococcus pneumoniae (strain JJA): aspS (C1CH44)
- Streptococcus pneumoniae (strain P1031): aspS (C1CN60)
- Streptococcus pneumoniae (strain Taiwan19F-14): aspS (C1CU16)
- Streptococcus pneumoniae serotype 19F (strain G54): aspS (B5E3C1)
- Streptococcus pneumoniae serotype 2 (strain D39 / NCTC 7466): aspS (Q04I59)
- Streptococcus pneumoniae serotype 4 (strain ATCC BAA-334 / TIGR4): aspS (Q97ND6)
- Streptococcus pyogenes serotype M1: aspS (Q99XL0)
- Streptococcus pyogenes serotype M18 (strain MGAS8232): aspS (Q8NZ20)
- Streptococcus pyogenes serotype M28 (strain MGAS6180): aspS (Q48QS8)
- Streptococcus pyogenes serotype M3 (strain ATCC BAA-595 / MGAS315): aspS (P0DG30)
- Streptococcus pyogenes serotype M3 (strain SSI-1): aspS (P0DG31)
- Streptococcus pyogenes serotype M49 (strain NZ131): aspS (B5XJ82)
- Streptococcus pyogenes serotype M5 (strain Manfredo): aspS (A2RGY0)
- Streptococcus pyogenes serotype M6 (strain ATCC BAA-946 / MGAS10394): aspS (Q5X9E6)
- Streptococcus suis (strain 05ZYH33): aspS (A4VYB8)
- Streptococcus suis (strain 98HAH33): aspS (A4W4L2)
- Streptococcus thermophilus (strain ATCC BAA-250 / LMG 18311): aspS (Q5M283)
- Streptococcus thermophilus (strain ATCC BAA-491 / LMD-9): aspS (Q03IB4)
- Streptococcus thermophilus (strain CNRZ 1066): aspS (Q5LXN1)
- Streptococcus uberis (strain ATCC BAA-854 / 0140J): aspS (B9DW80)
- Streptomyces avermitilis (strain ATCC 31267 / DSM 46492 / JCM 5070 / NBRC 14893 / NCIMB 12804 / NRRL 8165 / MA-4680): aspS (Q82F68)
- Streptomyces coelicolor (strain ATCC BAA-471 / A3(2) / M145): aspS (Q9F323)
- Streptomyces griseus subsp. griseus (strain JCM 4626 / CBS 651.72 / NBRC 13350 / KCC S-0626 / ISP 5235): aspS (B1VQW8)
- Thermococcus kodakarensis (strain ATCC BAA-918 / JCM 12380 / KOD1) (Pyrococcus kodakaraensis (strain KOD1)): aspS (Q52428)
- Thermoplasma acidophilum (strain ATCC 25905 / DSM 1728 / JCM 9062 / NBRC 15155 / AMRC-C165): aspS (Q9HJM1)
- Thermoplasma volcanium (strain ATCC 51530 / DSM 4299 / JCM 9571 / NBRC 15438 / GSS1): aspS (Q979P6)
- Thermosipho africanus (strain TCF52B): aspS (B7IE30)
- Thermosipho melanesiensis (strain DSM 12029 / CIP 104789 / BI429): aspS (A6LNG3)
- Thermus thermophilus: aspS (P36419)
- Thermus thermophilus (strain ATCC 27634 / DSM 579 / HB8): aspS1 (Q5SKD2)
- Thermus thermophilus (strain ATCC BAA-163 / DSM 7039 / HB27): aspS (Q72KH6)
- Tolumonas auensis (strain DSM 9187 / NBRC 110442 / TA 4): aspS (C4LBN4)
- Ureaplasma parvum serovar 3 (strain ATCC 700970): aspS (Q9PQK5)
- Vibrio atlanticus (strain LGP32) (Vibrio splendidus (strain Mel32)): aspS (B7VMI0)
- Vibrio campbellii (strain ATCC BAA-1116): aspS (A7N1J1)
- Vibrio cholerae serotype O1 (strain ATCC 39315 / El Tor Inaba N16961): aspS (Q9KSU0)
- Vibrio cholerae serotype O1 (strain ATCC 39541 / Classical Ogawa 395 / O395): aspS (A5F263)
- Vibrio cholerae serotype O1 (strain M66-2): aspS (C3LLL2)
- Vibrio parahaemolyticus serotype O3:K6 (strain RIMD 2210633): aspS (Q87QV2)
- Vibrio vulnificus (strain CMCP6): aspS (Q8DAN7)
- Vibrio vulnificus (strain YJ016): aspS (Q7MJ74)
- Xanthomonas campestris pv. campestris (strain 8004): aspS (Q4UXM5)
- Xanthomonas campestris pv. campestris (strain ATCC 33913 / DSM 3586 / NCPPB 528 / LMG 568 / P 25): aspS (Q8P6E0)
- Xanthomonas campestris pv. campestris (strain B100): aspS (B0RPX9)
- Xanthomonas citri pv. citri (strain 306): aspS (Q8PHU5)
- Xanthomonas euvesicatoria pv. vesicatoria (strain 85-10) (Xanthomonas campestris pv. vesicatoria): aspS (Q3BQE6)
- Xanthomonas oryzae pv. oryzae (strain KACC10331 / KXO85): aspS (Q5H2B1)
- Xanthomonas oryzae pv. oryzae (strain MAFF 311018): aspS (Q2P582)
- Xanthomonas oryzae pv. oryzae (strain PXO99A): aspS (B2STK7)
- Xylella fastidiosa (strain 9a5c): aspS (Q9PCC5)
- Xylella fastidiosa (strain M12): aspS (B0U2I5)
- Xylella fastidiosa (strain M23): aspS (B2I4Y5)
- Xylella fastidiosa (strain Temecula1 / ATCC 700964): aspS (Q87CW0)
- Yersinia enterocolitica serotype O:8 / biotype 1B (strain NCTC 13174 / 8081): aspS (A1JRL1)
- Yersinia pestis: aspS (Q8ZEV0)
- Yersinia pestis (strain Pestoides F): aspS (A4TJK5)
- Yersinia pestis bv. Antiqua (strain Angola): aspS (A9QYX8)
- Yersinia pestis bv. Antiqua (strain Antiqua): aspS (Q1C820)
- Yersinia pestis bv. Antiqua (strain Nepal516): aspS (Q1CJH0)
- Yersinia pseudotuberculosis serotype I (strain IP32953): aspS (Q66AU4)
- Yersinia pseudotuberculosis serotype IB (strain PB1/+): aspS (B2K319)
- Yersinia pseudotuberculosis serotype O:1b (strain IP 31758): aspS (A7FID0)
- Yersinia pseudotuberculosis serotype O:3 (strain YPIII): aspS (B1JLL5)

This is EC 6.1.1.12, aspartate--tRNA ligase.
Other names: aspartic acid translase; aspartyl-tRNA synthetase
Class: Ligases (EC 6.-.-.-) > Forming carbon-oxygen bonds (EC 6.1.-.-) > Ligases forming aminoacyl-tRNA and related compounds (EC 6.1.1.-)
